sn-Glycerol 1-phosphate
KEGG compound C00623
Also called: sn-Gro-1-P; L-Glycerol 1-phosphate

Properties:
  Formula: C3H9O6P
  Exact mass: 172.0137
  Mol weight: 172.07

Reactions:
  Diphosphate + Glycerol <=> Orthophosphate + sn-Glycerol 1-phosphate (R01044, EC 2.7.1.79)
  Geranylgeranyl diphosphate + sn-Glycerol 1-phosphate <=> Diphosphate + 3-(O-Geranylgeranyl)-sn-glycerol 1-phosphate (R04158, EC 2.5.1.41)
  sn-Glycerol 1-phosphate + NAD+ <=> Glycerone phosphate + NADH + H+ (R05679, EC 1.1.1.261)
  sn-Glycerol 1-phosphate + NADP+ <=> Glycerone phosphate + NADPH + H+ (R05680, EC 1.1.1.261)
  sn-Glycerol 1-phosphate + H2O <=> Glycerol + Orthophosphate (R07298, EC 3.1.3.21)
  sn-Glycerol 1-phosphate + all-trans-Heptaprenyl diphosphate <=> Heptaprenylglyceryl phosphate + Diphosphate (R12699, EC 2.5.1.-)
  all-trans-Pentaprenyl diphosphate + sn-Glycerol 1-phosphate <=> sn-3-O-(Farnesylgeranyl)glycerol 1-phosphate + Diphosphate (R13006, EC 2.5.1.155)

Pathways:
  Glycerophospholipid metabolism (map00564)
  Biosynthesis of secondary metabolites (map01110)

Cross-references:
  CAS: 5746-57-6
  PubChem: 3896
  ChEBI: 16221
  PDB-CCD: 1GP[PDBj]
  NIKKAJI: J4.455E
